Source: MetaCyc pathway diagram

Processes:
1. D-arabinofuranose + NADP+ => D-arabinono-1,4-lactone + NADPH + H+
   catalysed by: SSO1300
2. D-arabinono-1,4-lactone + H2O => H+ + D-arabinonate
3. D-arabinonate => 2-dehydro-3-deoxy-D-arabinonate + H2O
   catalysed by: AraD
4. 2-dehydro-3-deoxy-D-arabinonate => H2O + 2,5-dioxopentanoate
   catalysed by: KdaD; 2-keto-3-deoxyxylonate dehydratase
5. H2O + 2,5-dioxopentanoate + NADP+ => 2 H+ + 2-oxoglutarate + NADPH
   catalysed by: α-ketoglutarate semialdehyde dehydrogenase (D-glucarate-induced isozyme); LhpG; α-ketoglutarate semialdehyde dehydrogenase
6. D-arabinofuranose => D-arabinopyranose

Pathway name: D-arabinose degradation III

Identifier: PWY-5519
